Reaction: H+ + NADPH + O2 + Cyclopentanone <-> H2O + NADP+ + 5-Valerolactone (SABIO-RK)
KEGG Reaction: R02554
MetaNetX Reaction: MNXR147694
Rhea Reaction: 15737 15739 15740 15738
MetaCyc Reaction: CYCLOPENTANONE-MONOOXYGENASE-RXN

Comamonas sp. NCIMB 9872: cyclopentanone monooxygenase (EC 1.14.13.16), cpnB (Q8GAW0). Source: Purification and properties of cyclopentanone oxygenase of Pseudomonas NCIB 9872 (PMID 4313).
  - H+ + Cyclopentanone + NADPH + O2 => NADP+ + 5-Valerolactone + H2O; pH 7.1, 30 °C; concentration(unknown compound) 0.03 to 0.66 mg/ml, concentration(Cyclopentanone) 0 to 0.0007 M, Km(Cyclopentanone) 0 to 8.5e-07 M, concentration(NADPH) 0.00016 M
  - H+ + Cyclopentanone + O2 + NADPH => H2O + NADP+ + 5-Valerolactone; rate law Hill Cooperativity; pH 7.5, 30 °C; Hill coefficient(NADPH) 2.9, concentration(NADPH) 0 to 3e-06 M, concentration(Cyclopentanone) 4.17e-05 M, concentration(unknown compound) 0.002 mg/ml
  - O2 + NADPH + H+ + Cyclopentanone => H2O + 5-Valerolactone + NADP+; inhibited by Bathophenanthroline